RPS15 (ribosomal protein S15)
Signalling relations curated in SPIKE. Organism: Homo sapiens.

- Member of: 40S ribosomal complex (complex); Ribosomal proteins (family)